Hedgehog signaling pathway in cancers-Type I-Ligand-independent cancers
Hedgehog signaling pathway: A novel target for cancer therapy: Vismodegib, a promising therapeutic option in treatment of basal cell carcinomas. Afroz Abidi. Indian J Pharmacol. 2014 Jan-Feb;46(1):3-12. PMC3912804, F2a

Automatic matches of the figure's words to Homo sapiens gene names (unchecked): PTCH1, SMO, GLI1, AN
Automatic matches of the figure's words to Mus musculus gene names (unchecked): Ptch1, Smo, Gli1, It
